KEGG pathway: Biosynthesis of secondary metabolites (part 7 of 8)

1725 reactions in ModelSEED biochemistry, ordered through shared intermediates.

1307. rxn14400 | p-coumaroyl-CoA:feruloyl-diketide-CoA C-coumaroyltransferase (thioester-hydrolysing and decarboxylating) | H2O + 4-Coumaroyl-CoA + Feruloyl-diketide-CoA <=> 2 CoA + CO2 + Demethoxycurcumin | EC 2.3.1.-
1308. rxn15021 | pyruvate:pyruvate acetaldehydetransferase (decarboxylating) | 2 Pyruvate + H+ => CO2 + (S)-2-Acetolactate | EC 2.2.1.6, 4.1.3.18
1309. rxn15031 | D-glucose:acceptor 1-oxidoreductase | beta-D-Glucose + A <=> Gluconolactone + AH2 | EC 1.1.99.10
1310. rxn15032 | D-glucose:acceptor 1-oxidoreductase | A + alpha-D-Glucose <=> Gluconolactone + AH2 | EC 1.1.99.10
1311. rxn15064 | L-glutamine:D-fructose-6-phosphate isomerase (deaminating) | L-Glutamine + beta-D-Fructose 6-phosphate <=> L-Glutamate + D-Glucosamine phosphate | EC 2.6.1.16; dG'0 -6.0 +/- 0.7 kcal/mol (eQuilibrator)
1312. rxn15108 | ATP:D-ribose-5-phosphate diphosphotransferase | ATP + alpha-D-Ribose 5-phosphate <=> AMP + H+ + PRPP | EC 2.7.6.1; dG'0 -2.3 +/- 0.4 kcal/mol (openTECR)
1313. rxn15114 | D-ribose-5-phosphate aldose-ketose-isomerase | alpha-D-Ribose 5-phosphate <=> D-Ribulose5-phosphate | EC 5.3.1.6; dG'0 0.7 +/- 0.3 kcal/mol (openTECR)
1314. rxn15116 | beta-D-fructose-1,6-bisphosphate D-glyceraldehyde-3-phosphate-lyase (glycerone-phosphate-forming) | beta-D-Fructose 1,6-bisphosphate <=> Glycerone-phosphate + Glyceraldehyde3-phosphate | EC 4.1.2.13; dG'0 5.6 +/- 0.5 kcal/mol (openTECR)
1315. rxn15145 | CTP:N-acetylneuraminate cytidylyltransferase | CTP + N-Acetyl-alpha-neuraminate => PPi + CMP-N-acetylneuraminate | EC 2.7.7.43
1316. rxn15146 | CTP:N-acetylneuraminate cytidylyltransferase | CTP + N-Acetyl-beta-neuraminate => PPi + CMP-N-acetylneuraminate | EC 2.7.7.43
1317. rxn15155 | ATP:N-acetyl-D-glucosamine 6-phosphotransferase | ATP + N-Acetyl-beta-D-glucosamine <=> ADP + H+ + N-Acetyl-D-glucosamine 6-phosphate | EC 2.7.1.59; dG'0 -2.5 +/- 0.6 kcal/mol (eQuilibrator)
1318. rxn15166 | L-cystathionine L-homocysteine-lyase (deaminating; pyruvate-forming) | H2O + L-Cystathionine <=> NH3 + Pyruvate + Homocysteine | EC 4.4.1.8; dG'0 -0.5 +/- 0.7 kcal/mol (eQuilibrator)
1319. rxn15228 | Sedoheptulose-7-phosphate:D-glyceraldehyde-3-phosphate glycolaldehyde transferase | Glyceraldehyde3-phosphate + Sedoheptulose7-phosphate <=> D-Xylulose5-phosphate + alpha-D-Ribose 5-phosphate | EC 2.2.1.1; dG'0 0.3 +/- 0.3 kcal/mol (openTECR)
1320. rxn15234 | ATP:L-arabinose 1-phosphotransferase | ATP + beta-L-Arabinose <=> ADP + H+ + beta-L-Arabinose 1-phosphate | EC 2.7.1.46; dG'0 -2.5 +/- 0.5 kcal/mol (eQuilibrator)
1321. rxn15235 | ATP:L-arabinose 1-phosphotransferase | ATP + alpha-L-Arabinose <=> ADP + H+ + beta-L-Arabinose 1-phosphate | EC 2.7.1.46; dG'0 -2.5 +/- 0.5 kcal/mol (eQuilibrator)
1322. rxn15249 | ATP:alpha-D-glucose 6-phosphotransferase | ATP + alpha-D-Glucose <=> ADP + H+ + alpha-D-Glucose 6-phosphate | EC 2.7.1.1, 2.7.1.2; dG'0 -3.3 +/- 0.3 kcal/mol (openTECR)
1323. rxn15252 | N-acetylneuraminate,ferrocytochrome-b5:oxygen oxidoreductase (N-acetyl-hydroxylating) | O2 + 2 H+ + 2 Ferrocytochrome b5 + N-Acetyl-alpha-neuraminate <=> H2O + NeuNGc + 2 Ferricytochrome b5 | EC 1.14.18.2
1324. rxn15253 | N-acetylneuraminate,ferrocytochrome-b5:oxygen oxidoreductase (N-acetyl-hydroxylating) | O2 + 2 H+ + 2 Ferrocytochrome b5 + N-Acetyl-beta-neuraminate <=> H2O + NeuNGc + 2 Ferricytochrome b5 | EC 1.14.18.2
1325. rxn15256 | N-Acetylneuraminate 9-phosphate phosphohydrolase | H2O + N-Acetylneuraminate 9-phosphate => Phosphate + N-Acetyl-alpha-neuraminate | EC 3.1.3.29; dG'0 -2.9 +/- 0.3 kcal/mol (eQuilibrator)
1326. rxn15257 | N-Acetylneuraminate 9-phosphate phosphohydrolase | H2O + N-Acetylneuraminate 9-phosphate => Phosphate + N-Acetyl-beta-neuraminate | EC 3.1.3.29; dG'0 -2.9 +/- 0.3 kcal/mol (eQuilibrator)
1327. rxn15271 | beta-D-Fructose 6-phosphate:D-glyceraldehyde-3-phosphate glycolaldehyde transferase | Glyceraldehyde3-phosphate + beta-D-Fructose 6-phosphate <=> D-Xylulose5-phosphate + D-Erythrose4-phosphate | EC 2.2.1.1; dG'0 1.8 +/- 0.4 kcal/mol (openTECR)
1328. rxn15284 | ATP:D-glucosamine 6-phosphotransferase | ATP + beta-D-Glucosamine <=> ADP + H+ + D-Glucosamine phosphate | EC 2.7.1.1
1329. rxn15295 | R02008 | 2 H+ + 8-Oxogeranial => Iridodial
1330. rxn15314 | Polyphosphate:D-glucose 6-phosphotransferase | alpha-D-Glucose => alpha-D-Glucose 6-phosphate | EC 2.7.1.63; dG'0 -212.9 +/- 1.5 kcal/mol (dGPredictor)
1331. rxn15342 | (R)-Prunasin beta-D-glucohydrolase | H2O + (R)-Prunasin <=> beta-D-Glucose + Mandelonitrile | EC 3.2.1.118; dG'0 -2.6 +/- 0.4 kcal/mol (eQuilibrator)
1332. rxn15343 | (R)-Prunasin beta-D-glucohydrolase | H2O + (R)-Prunasin <=> Mandelonitrile + alpha-D-Glucose | EC 3.2.1.118; dG'0 -2.6 +/- 0.4 kcal/mol (eQuilibrator)
1333. rxn15364 | alpha-D-Glucose 6-phosphate ketol-isomerase | alpha-D-Glucose 6-phosphate <=> beta-D-Fructose 6-phosphate | EC 5.3.1.9; dG'0 0.7 +/- 0.3 kcal/mol (openTECR)
1334. rxn15395 | O-Succinyl-L-homoserine succinate-lyase (adding cysteine) | L-Cysteine + O-Succinyl-L-homoserine => Succinate + H+ + L-Cystathionine | EC 2.5.1.48, 4.2.99.9
1335. rxn15422 | (6S)-6-Hydroxyhyoscyamine,2-oxoglutarate oxidoreductase (epoxide-forming) | O2 + 2-Oxoglutarate + Anisodamine => H2O + CO2 + Succinate + H+ + Scopolamine | EC 1.14.11.14
1336. rxn15429 | L-Hyoscyamine,2-oxoglytarate:oxygen oxidoreductase ((6S)-hydroxylating) | O2 + 2-Oxoglutarate + Daturine => CO2 + Succinate + Anisodamine | EC 1.14.11.11
1337. rxn15431 | Strictosidine beta-D-glucohydrolase | H2O + Strictosidine <=> beta-D-Glucose + Strictosidine aglycone | EC 3.2.1.105; dG'0 -3.1 +/- 0.5 kcal/mol (eQuilibrator)
1338. rxn15432 | Strictosidine beta-D-glucohydrolase | H2O + Strictosidine <=> Strictosidine aglycone + alpha-D-Glucose | EC 3.2.1.105; dG'0 -3.1 +/- 0.5 kcal/mol (eQuilibrator)
1339. rxn15467 | (R)-2,3-Dihydroxy-3-methylbutanoate hydro-lyase | (R)-2,3-Dihydroxy-3-methylbutanoate => H2O + 3-Methyl-2-oxobutanoate | EC 4.2.1.9; dG'0 -6.8 +/- 0.4 kcal/mol (eQuilibrator)
1340. rxn15493 | ATP:D-fructose-6-phosphate 1-phosphotransferase | ATP + beta-D-Fructose 6-phosphate <=> ADP + H+ + beta-D-Fructose 1,6-bisphosphate | EC 2.7.1.11; dG'0 -4.7 +/- 0.7 kcal/mol (openTECR)
1341. rxn15494 | beta-D-Fructose 1,6-bisphosphate 1-phosphohydrolase | H2O + beta-D-Fructose 1,6-bisphosphate <=> Phosphate + beta-D-Fructose 6-phosphate | EC 3.1.3.11; dG'0 -2.7 +/- 1.1 kcal/mol (openTECR)
1342. rxn15505 | beta-D-Glucosyl-2-coumarinate glucohydrolase | beta-D-Glucose + 2-Coumarinate => H2O + beta-D-Glucosyl-2-coumarinate | EC 3.2.1.21; dG'0 -13.9 +/- 0.4 kcal/mol (eQuilibrator)
1343. rxn15506 | beta-D-Glucosyl-2-coumarinate glucohydrolase | 2-Coumarinate + alpha-D-Glucose => H2O + beta-D-Glucosyl-2-coumarinate | EC 3.2.1.21; dG'0 -13.9 +/- 0.4 kcal/mol (eQuilibrator)
1344. rxn15511 | (S)-2-Acetolactate methylmutase | (S)-2-Acetolactate <=> 2-Oxo-3-hydroxyisovalerate | EC 1.1.1.86, 5.4.99.3; dG'0 0.0 +/- 0.0 kcal/mol (eQuilibrator)
1345. rxn15519 | R05128 | H+ + Niacin + Piperideine => CO2 + (-)-Anabasine
1346. rxn15542 | (2E,6E)-farnesyl-diphosphate:isopentenyl-diphosphate cistransferase (adding 10-55 isopentenyl units) | Isopentenyldiphosphate + Farnesyldiphosphate <=> PPi + Dehydrodolichol diphosphate | EC 2.5.1.87
1347. rxn15607 | (+)-Copalyl-diphosphate lyase (decyclizing) | Geranylgeranyl diphosphate => Copalyl diphosphate | EC 5.5.1.12
1348. rxn15608 | alpha-Pinene dehydrogenase | (+)-alpha-Pinene + AH2 <=> H2O + Myrtenol + A | EC 1.14.-.-
1349. rxn15616 | R06449 | 3 NADPH + 3 O2 + 3 H+ + 5-O-beta-D-Mycaminosyltylactone => 4 H2O + 3 NADP + 5-O-beta-D-Mycaminosyltylonolide
1350. rxn15630 | sedoheptulose-7-phosphate:D-glyceraldehyde-3-phosphate glycolaldehydetransferase | Aminofructose 6-phosphate + alpha-D-Ribose 5-phosphate => Sedoheptulose7-phosphate + Iminoerythrose 4-phosphate | EC 2.2.1.1
1351. rxn15632 | D-glucose:ubiquinone oxidoreductase | beta-D-Glucose + Q <=> Gluconolactone + QH2 | EC 1.1.5.2
1352. rxn15633 | D-glucose:ubiquinone oxidoreductase | Q + alpha-D-Glucose <=> Gluconolactone + QH2 | EC 1.1.5.2
1353. rxn15634 | R06662 | dTDP-D-olivose + 104-2 + dTDP-beta-L-rhodinose <=> 2 H+ + 2 dTDP + 124-1
1354. rxn15636 | R06688 | NADPH + O2 + H+ + Feudomycin A => H2O + NADP + (13S)-13-Dihydrodaunorubicin
1355. rxn15639 | R06779 | H+ + Niacin + 3,6-Dihydropyridine => CO2 + Anatabine
1356. rxn15662 | D-glucose:NADP+ 1-oxidoreductase | NADP + alpha-D-Glucose <=> NADPH + H+ + Gluconolactone | EC 1.1.1.119; dG'0 -0.4 +/- 0.7 kcal/mol (openTECR)
1357. rxn15668 | 1D-myo-inositol-3-phosphate lyase (isomerizing) | alpha-D-Glucose 6-phosphate => Inositol 3-phosphate | EC 5.5.1.4
1358. rxn15669 | 1D-myo-inositol-3-phosphate lyase (isomerizing) | beta-D-Glucose 6-phosphate => Inositol 3-phosphate | EC 5.5.1.4
1359. rxn15707 | 7-methylxanthosine ribohydrolase | H2O + 7-Methylxanthosine <=> H+ + 7-Methylxanthine + beta-D-Ribofuranose | EC 3.2.2.25
1360. rxn15712 | R08053 | O2 + Reduced flavoprotein + Isopentenyl-ATP <=> H2O + Oxidized flavoprotein + trans-Zeatin riboside triphosphate
1361. rxn15718 | R08073 | H2O + trans-Zeatin riboside <=> Zeatin + beta-D-Ribofuranose | dG'0 -3.1 +/- 0.5 kcal/mol (eQuilibrator)
1362. rxn15720 | R08080 | H2O + cis-Zeatin riboside <=> cis-Zeatin + beta-D-Ribofuranose | dG'0 -3.1 +/- 0.5 kcal/mol (eQuilibrator)
1363. rxn15735 | R08429 | 1-Methylpyrrolinium => Methyl ecgonine
1364. rxn15736 | R08430 | Benzoyl-CoA + Methyl ecgonine <=> CoA + Cocaine | EC 2.3.1.-; dG'0 0.2 +/- 0.6 kcal/mol (eQuilibrator)
1365. rxn15737 | R08438 | 4'-O-Methylnorbelladine => Lycorine
1366. rxn15738 | R08451 | H2O + N-Formyldemecolcine => Formate + Colcemid
1367. rxn15748 | R08568 | L-Aspartate4-semialdehyde + 6-deoxy-5-ketofructose 1-phosphate <=> Hydroxypyruvaldehyde phosphate + 2-Amino-3,7-dideoxy-D-threo-hept-6-ulosonic acid | EC 2.2.1.-, 2.2.1.10, 4.1.2.-
1368. rxn15749 | R08569 | H2O + NAD + 2-Amino-3,7-dideoxy-D-threo-hept-6-ulosonic acid => NADH + NH3 + H+ + 5-Dehydroquinate | EC 1.4.1.-, 1.4.1.24
1369. rxn15754 | R08588 | Dehypoxanthine futalosine => 2 H+ + Cyclic de-hypoxanthine futalosine | EC 1.21.-.-
1370. rxn15771 | D-glucose-6-phosphate phosphate-lyase (2-deoxy-scyllo-inosose-forming) | alpha-D-Glucose 6-phosphate => Phosphate + 2-Deoxyinosose | EC 4.2.3.-
1371. rxn15772 | D-glucose-6-phosphate phosphate-lyase (2-deoxy-scyllo-inosose-forming) | beta-D-Glucose 6-phosphate => Phosphate + 2-Deoxyinosose | EC 4.2.3.-
1372. rxn15780 | R08767 | H2O + NAD + CoA + 4-Coumaroyl-CoA <=> NADH + Acetyl-CoA + H+ + 4-Hydroxybenzoyl-CoA | dG'0 -0.6 +/- 0.6 kcal/mol (eQuilibrator)
1373. rxn15781 | R08770 | O2 + 4-Hydroxy-3-polyprenylbenzoate <=> 3-Polyprenyl-4,5-dihydroxybenzoate
1374. rxn15782 | R08773 | O2 + 2-Polyprenyl-6-methoxyphenol <=> H2O + 2-Polyprenyl-6-methoxy-1,4-benzoquinone | EC 1.14.13.-
1375. rxn15783 | R08774 | S-Adenosyl-L-methionine + 2-Polyprenyl-6-methoxy-1,4-benzoquinone <=> S-Adenosyl-homocysteine + H+ + 2-Polyprenyl-3-methyl-6-methoxy-1,4-benzoquinone | EC 2.1.1.201
1376. rxn15784 | R08775 | NADPH + O2 + 2-Polyprenyl-3-methyl-6-methoxy-1,4-benzoquinone <=> H2O + NADP + 2-Polyprenyl-3-methyl-5-hydroxy-6-methoxy-1,4-benzoquinone | EC 1.14.13.-
1377. rxn15785 | R08781 | S-Adenosyl-L-methionine + 2-Polyprenyl-3-methyl-5-hydroxy-6-methoxy-1,4-benzoquinone <=> S-Adenosyl-homocysteine + Q | EC 2.1.1.114, 2.1.1.64
1378. rxn15788 | R08786 | Iridotrial => 7-Deoxyloganate
1379. rxn15792 | R08796 | H2O + H+ + Malonyl-CoA + 4-Coumaroyl-CoA + Hexanoyl-CoA <=> 3 CoA + 2 CO2 + 1-(4-Hydroxyphenyl)-1-decene-3,5-dione
1380. rxn15793 | R08797 | H2O + H+ + Malonyl-CoA + Feruloyl-CoA + Hexanoyl-CoA <=> 3 CoA + 2 CO2 + 1-Dehydro-[6]-gingerdione
1381. rxn15794 | R08798 | 4 H+ + 1-(4-Hydroxyphenyl)-1-decene-3,5-dione <=> 5-Hydroxy-1-(4-hydroxyphenyl)-3-decanone
1382. rxn15796 | R08800 | 4 H+ + 1-Dehydro-[6]-gingerdione <=> [6]-Gingerol
1383. rxn15797 | R08801 | 1-(4-Hydroxyphenyl)-1-decene-3,5-dione => 1-(3,4-Dihydroxyphenyl)-1-decene-3,5-dione
1384. rxn15798 | R08802 | 5-Hydroxy-1-(4-hydroxyphenyl)-3-decanone => 1-(3,4-Dihydroxyphenyl)-5-hydroxy-3-decanone
1385. rxn15799 | R08811 | Bisdemethoxycurcumin => Demethoxycurcumin
1386. rxn15800 | R08812 | Demethoxycurcumin => Curcumin
1387. rxn15810 | R08829 | Dopaxanthin quinone => Betanidin
1388. rxn15814 | R08835 | Dopamine + Betalamic acid <=> H2O + Miraxanthin-V
1389. rxn15817 | R08843 | 1-Guanidino-1-deoxy-scyllo-inositol => 2 H+ + 1D-1-Guanidino-1-deoxy-3-dehydro-scyllo-inositol | dG'0 -11.3 +/- 0.6 kcal/mol (eQuilibrator)
1390. rxn15826 | R08861 | NADPH + H+ + Phosphonoacetaldehyde <=> NADP + 2-Hydroxyethylphosphonate | dG'0 -7.3 +/- 0.5 kcal/mol (eQuilibrator)
1391. rxn15828 | R08864 | 2-Hydroxyethylphosphonate <=> Hydroxymethylphosphonate
1392. rxn15829 | R08865 | Hydroxymethylphosphonate => 3 H+ + Formylphosphonate | dG'0 -19.0 +/- 1.3 kcal/mol (Group contribution)
1393. rxn15830 | R08866 | Formylphosphonate => Foscarnet | dG'0 -52.7 +/- 1.3 kcal/mol (Group contribution)
1394. rxn15831 | N-acetylphosphinothricin amidohydrolase | H2O + N-Acetylphinothricin <=> Acetate + L-2-Amino-4-(hydroxymethylphosphinyl)butanoate
1395. rxn15842 | R08887 | 3-Phosphoglycerate + Phosphonoformyl-CMP <=> Phosphate + CMP + H+ + Carboxyphosphonoenolpyruvate
1396. rxn15843 | R08888 | 4-(Hydroxyphosphinyl)-2-oxobutyric acid => 2-Phosphinomethylmalate
1397. rxn15844 | L-glutamine:2-deoxy-scyllo-inosose aminotransferase | L-Glutamine + 2-Deoxyinosose <=> 2-Oxoglutaramate + 2-Deoxy-scyllo-inosamine | EC 2.6.1.-, 2.6.1.100
1398. rxn15845 | L-glutamine:3-amino-2,3-dideoxy-scyllo-inosose aminotransferase | L-Glutamine + 2-Deoxy-3-keto-scyllo-inosamine <=> 2-Oxoglutaramate + 2-Deoxystreptamine | EC 2.6.1.-, 2.6.1.101
1399. rxn15846 | 2-deoxy-scyllo-inosamine:NAD+ oxidoreductase | NAD + 2-Deoxy-scyllo-inosamine <=> NADH + H+ + 2-Deoxy-3-keto-scyllo-inosamine | EC 1.1.1.-, 1.1.1.329; dG'0 2.2 +/- 0.4 kcal/mol (eQuilibrator)
1400. rxn15847 | 2-deoxy-scyllo-inosamine:S-adenosyl-L-methionine oxidoreductase (S-adenosyl-L-methionine cleaving) | S-Adenosyl-L-methionine + 2-Deoxy-scyllo-inosamine => L-Methionine + H+ + 5'-Deoxyadenosine + 2-Deoxy-3-keto-scyllo-inosamine | EC 1.1.-.-, 1.1.99.-, 1.1.99.38
1401. rxn15848 | UDP-N-acetyl-D-glucosamine:2-deoxystreptamine N-acetyl-D-glucosaminyltransferase | UDP-N-acetylglucosamine + 2-Deoxystreptamine <=> UDP + H+ + 2'-N-Acetylparomamine | EC 2.4.1.-, 2.4.1.283
1402. rxn15849 | 2'-N-acetylparomamine acetylhydrolase | H2O + 2'-N-Acetylparomamine => Acetate + H+ + Paromamine | EC 3.5.1.-, 3.5.1.112
1403. rxn15850 | paromamine:oxygen oxidoreductase | O2 + H+ + Paromamine => H2O2 + 6'-Dehydro-6'-oxoparomamine | EC 1.1.3.-, 1.1.3.43
1404. rxn15851 | L-glutamine:6'-dehydro-6'-oxoparomamine aminotransferase | L-Glutamine + 6'-Dehydro-6'-oxoparomamine <=> 2-Oxoglutaramate + Neamine | EC 2.6.1.-; dG'0 -4.1 +/- 0.7 kcal/mol (eQuilibrator)
1405. rxn15852 | 5-phospho-alpha-D-ribose 1-diphosphate:neamine phosphoribosyltransferase | PRPP + Neamine <=> PPi + 5''-Phosphoribostamycin | EC 2.4.2.-, 2.4.2.49; dG'0 -3.7 +/- 0.6 kcal/mol (eQuilibrator)
1406. rxn15853 | 5''-phosphoribostamycin phosphohydrolase | H2O + 5''-Phosphoribostamycin => Phosphate + Vistamycin | EC 3.1.3.-, 3.1.3.88; dG'0 -6.5 +/- 0.3 kcal/mol (eQuilibrator)
1407. rxn15854 | UDP-N-acetyl-D-glucosamine:ribostamycin N-acetyl-D-glucosaminyltransferase | UDP-N-acetylglucosamine + Vistamycin <=> UDP + H+ + 2'''-N-Acetyl-6'''-deamino-6'''-hydroxyneomycin C | EC 2.4.1.-, 2.4.1.285
1408. rxn15855 | 2'''-N-acetyl-6'''-deamino-6'''-hydroxyneomycin C acetylhydrolase | H2O + 2'''-N-Acetyl-6'''-deamino-6'''-hydroxyneomycin C => Acetate + H+ + 6'''-Deamino-6'''-hydroxyneomycin C | EC 3.5.1.-, 3.5.1.113
1409. rxn15856 | 6'''-deamino-6'''-hydroxyneomycin C:oxygen oxidoreductase | O2 + H+ + 6'''-Deamino-6'''-hydroxyneomycin C => H2O2 + 6'''-Deamino-6'''-dehydro-6'''-oxoneomycin C | EC 1.1.3.-, 1.1.3.44
1410. rxn15857 | L-glutamine:6'''-deamino-6'''-dehydro-6'''-oxoneomycin-C aminotransferase | L-Glutamine + 6'''-Deamino-6'''-dehydro-6'''-oxoneomycin C <=> 2-Oxoglutaramate + Neomycin C | EC 2.6.1.-; dG'0 -4.9 +/- 0.7 kcal/mol (eQuilibrator)
1411. rxn15858 | R08904 | Neomycin C <=> Neomycin B | EC 5.1.3.-; dG'0 0.0 +/- 0.0 kcal/mol (eQuilibrator)
1412. rxn15859 | L-glutamate:[acyl-carrier protein] ligase (ADP-forming) | ATP + L-Glutamate + ACP <=> ADP + Phosphate + gamma-L-Glutamyl-ACP | EC 6.2.1.-, 6.2.1.39
1413. rxn15860 | L-glutamate:4-aminobutyryl-[acp] ligase (ADP-forming) | ATP + L-Glutamate + GABA-ACP <=> ADP + Phosphate + gamma-L-Glutamyl-4-aminobutyryl-ACP | EC 6.2.1.-
1414. rxn15861 | gamma-L-glutamyl-[acp] carboxy-lyase (4-aminobutyryl-[acp]-forming) | gamma-L-Glutamyl-ACP <=> CO2 + GABA-ACP | EC 4.1.1.-, 4.1.1.95
1415. rxn15862 | gamma-L-glutamyl-4-aminobutyryl-[acp],reduced-FMN:oxygen oxidoreductase | O2 + FMNH2 + gamma-L-Glutamyl-4-aminobutyryl-ACP <=> H2O + FMN + gamma-L-Glutamyl-4-amino-2-hydroxybutyryl-ACP | EC 1.14.14.-, 1.14.14.13
1416. rxn15863 | gamma-L-glutamyl-4-amino-2-hydroxybutyryl-[acp]:ribostamycin gamma-L-glutamyl-4-amino-2-hydroxybutyryltransferase | Vistamycin + gamma-L-Glutamyl-4-amino-2-hydroxybutyryl-ACP <=> 4 H+ + ACP + gamma-L-Glutamyl-butirosin B | EC 2.3.2.-, 2.3.2.19
1417. rxn15864 | gamma-L-glutamyl-butirosin-B gamma-glutamyltransferase (cyclizing) | gamma-L-Glutamyl-butirosin B => 5-Oxoproline + Butirosin B | EC 2.3.2.-, 4.3.2.-, 4.3.2.6; dG'0 -5.5 +/- 0.6 kcal/mol (eQuilibrator)
1418. rxn15865 | R08911 | Butirosin B <=> Butirosin A | EC 5.1.3.-; dG'0 0.0 +/- 0.0 kcal/mol (eQuilibrator)
1419. rxn15892 | R08988 | beta-Carotene => Strigolactone ABC-rings
1420. rxn15893 | R08989 | Strigolactone ABC-rings => 5-Deoxystrigol
1421. rxn15894 | R08990 | 5-Deoxystrigol => Strigol | EC 1.14.13.-
1422. rxn15900 | primary fluorescent chlorophyll catabolite:NADP+ oxidoreductase | NADPH + Red chlorophyll catabolite => NADP + Primary fluorescent chlorophyll catabolite | EC 1.3.1.80
1423. rxn15901 | chlorophyllide magnesium-lyase (pheophorbide-forming) | 2 H+ + Chlorophyllide <=> Mg + Pheophorbide a | EC 4.99.1.10
1424. rxn15910 | geranyl-diphosphate:4-hydroxybenzoate geranyltransferase | 4-Hydroxybenzoate + Geranyldiphosphate => PPi + Geranyl-hydroxybenzoate | EC 2.5.1.93
1425. rxn15913 | R09043 | 3''-Hydroxy-geranylhydroquinone => Deoxyshikonin
1426. rxn15914 | R09044 | Deoxyshikonin => Shikonin
1427. rxn15936 | R09066 | Chlorophyllide => 7-Hydroxychlorophyllide a
1428. rxn15937 | chlorophyllide-b:phytyl-diphosphate phytyltransferase | H+ + Phytyl diphosphate + Chlorophyllide b <=> PPi + Chlorophyll b | EC 2.5.1.-, 2.5.1.62
1429. rxn15938 | chlorophyll chlorophyllidohydrolase | H2O + Chlorophyll b <=> H+ + Phytol + Chlorophyllide b | EC 3.1.1.14
1430. rxn15941 | 7(1)-hydroxychlorophyll a:ferredoxin oxidoreductase | 3 H+ + 2 Reducedferredoxin + 7(1)-Hydroxychlorophyll a <=> H2O + Chlorophyll a + 2 Oxidizedferredoxin | EC 1.17.7.2
1431. rxn15952 | ADP:D-fructose-6-phosphate 1-phosphotransferase | ADP + beta-D-Fructose 6-phosphate <=> AMP + H+ + beta-D-Fructose 1,6-bisphosphate | EC 2.7.1.146; dG'0 -5.4 +/- 0.3 kcal/mol (eQuilibrator)
1432. rxn15953 | ADP:D-glucose 6-phosphotransferase | ADP + alpha-D-Glucose <=> AMP + H+ + alpha-D-Glucose 6-phosphate | EC 2.7.1.147; dG'0 -3.4 +/- 1.5 kcal/mol (dGPredictor)
1433. rxn15954 | ADP:D-glucose 6-phosphotransferase | ADP + beta-D-Glucose <=> AMP + H+ + beta-D-Glucose 6-phosphate | EC 2.7.1.147; dG'0 -3.4 +/- 1.5 kcal/mol (dGPredictor)
1434. rxn15958 | R09091 | Vanillylamine + 8-Methyl-6-nonenoic acid <=> H2O + Capsaicin | dG'0 0.3 +/- 0.4 kcal/mol (eQuilibrator)
1435. rxn15973 | R09108 | Palustradiene => Palustradienol | EC 1.14.13.-
1436. rxn15974 | R09109 | Palustradienol => 2 H+ + Palustradienal | EC 1.14.13.-; dG'0 -6.6 +/- 0.5 kcal/mol (eQuilibrator)
1437. rxn15975 | R09110 | Palustradienal => NSC 148945
1438. rxn15976 | Copalyl diphosphate-lyase (isopimara-7,15-diene-forming) | Copalyl diphosphate => PPi + Isopimara-7,15-diene | EC 4.2.3.44
1439. rxn15977 | R09112 | Isopimara-7,15-diene => Isopimaradienol | EC 1.14.13.-
1440. rxn15978 | R09113 | Isopimaradienol => 2 H+ + Isopimaradienal | EC 1.14.13.-; dG'0 -6.6 +/- 0.5 kcal/mol (eQuilibrator)
1441. rxn15979 | R09114 | Isopimaradienal => Isopimaric acid
1442. rxn15980 | 9alpha-Copalyl-diphosphate diphosphate-lyase (stemar-13-ene-forming) | syn-Copalyl diphosphate <=> PPi + Stemar-13-ene | EC 4.2.3.33
1443. rxn15981 | 9alpha-Copalyl-diphosphate diphosphate-lyase [stemod-13(17)-ene-forming] | syn-Copalyl diphosphate <=> PPi + Stemod-13(17)-ene | EC 4.2.3.34
1444. rxn15982 | 9alpha-Copalyl-diphosphate diphosphate-lyase (9beta-pimara-7,15-diene-forming) | syn-Copalyl diphosphate => PPi + 9beta-Pimara-7,15-diene | EC 4.2.3.35
1445. rxn15983 | R09118 | 9beta-Pimara-7,15-dien-19-oate <=> 3beta-Hydroxy-9beta-pimara-7,15-diene-19,6beta-olide
1446. rxn15984 | ent-Copalyl-diphosphate diphosphate-lyase (ent-cassa-12,15-diene-forming) | Copalyl diphosphate => PPi + ent-Cassa-12,15-diene | EC 4.2.3.28
1447. rxn15985 | ent-Copalyl-diphosphate diphosphate-lyase [ent-pimara-8(14),15-diene-forming] | Copalyl diphosphate => PPi + ent-Pimara-8(14),15-diene | EC 4.2.3.30
1448. rxn15986 | Geranylgeraniol,NADPH:oxygen oxidoreductase (18-hydroxylating) | NADPH + O2 + H+ + Geranylgeraniol => H2O + NADP + Plaunotol | EC 1.14.13.110
1449. rxn15987 | Geranylgeranyl diphosphate-lyase (fusicocca-2,10(14)-diene-forming) | Geranylgeranyl diphosphate => PPi + Fusicocca-2,10(14)-diene | EC 4.2.3.43
1450. rxn16002 | (2E,6E)-farnesyl-diphosphate diphosphate-lyase (8-epi-cedrol-forming) | H2O + Farnesyldiphosphate <=> PPi + 8-epi-Cedrol | EC 4.2.3.39
1451. rxn16049 | R09187 | 18-Carbamoyl-9-hydroxy-3,5,7,11,13,15,17-octaoxo-octadecanoyl-[acp] <=> 2 H2O + Nonaketamide monocyclic intermediate | EC 4.2.1.-
1452. rxn16050 | R09188 | Nonaketamide monocyclic intermediate <=> Nonaketamide tricyclic intermediate
1453. rxn16051 | S-adenosyl-L-methionine:pretetramid C-methyltransferase | S-Adenosyl-L-methionine + Pretetramid <=> S-Adenosyl-homocysteine + H+ + 6-Methylpretetramide | EC 2.1.1.-, 2.1.1.M31
1454. rxn16052 | R09190 | 2 NADPH + 2 O2 + 2 H+ + 6-Methylpretetramide => 2 H2O + 2 NADP + 4-Dedimethylamino-4-oxo-anhydrotetracycline | EC 1.14.-.-
1455. rxn16054 | R09192 | NADPH + H+ + 5a,11a-Dehydrooxytetracycline <=> NADP + Oxytetracycline
1456. rxn16055 | anhydrochlortetracycline,NADPH:oxygen oxidoreductase (6-hydroxylating) | NADPH + O2 + H+ + Anhydrochlortetracycline => H2O + NADP + 5a,11a-Dehydrochlortetracycline | EC 1.14.13.38
1457. rxn16056 | R09194 | NADPH + 5a,11a-Dehydrochlortetracycline <=> NADP + Chlortetracycline
1458. rxn16057 | malonyl-CoA:L-glutamine amido-ligase (AMP-forming) | H2O + ATP + L-Glutamine + Malonyl-CoA <=> PPi + AMP + L-Glutamate + H+ + Malonamoyl-CoA | EC 6.3.5.-, 6.3.5.M2; dG'0 -7.7 +/- 0.7 kcal/mol (eQuilibrator)
1459. rxn16058 | R09196 | Nonaketamide tricyclic intermediate <=> Pretetramid
1460. rxn16060 | R09198 | 12-Dehydrotetracycline => 5a,11a-Dehydrooxytetracycline
1461. rxn16107 | geranylgeranyl-diphosphate:isopentenyl-diphosphate transferase (adding 2 isopentenyl units) | 2 Isopentenyldiphosphate + Geranylgeranyl diphosphate => 2 PPi + all-trans-Hexaprenyl diphosphate | EC 2.5.1.82
1462. rxn16108 | (2E,6E)-farnesyl-diphosphate:isopentenyl-diphosphate farnesyltranstransferase (adding 4 isopentenyl units) | 4 Isopentenyldiphosphate + Farnesyldiphosphate => 4 PPi + all-trans-Heptaprenyl diphosphate | EC 2.5.1.30
1463. rxn16110 | geranyl-diphosphate:isopentenyl-diphosphate transtransferase (adding 7 isopentenyl units) | 7 Isopentenyldiphosphate + Geranyldiphosphate => 7 PPi + Solanesyl diphosphate | EC 2.5.1.84
1464. rxn16111 | geranylgeranyl-diphosphate:isopentenyl-diphosphate transtransferase (adding 5 isopentenyl units) | 5 Isopentenyldiphosphate + Geranylgeranyl diphosphate => 5 PPi + Solanesyl diphosphate | EC 2.5.1.85
1465. rxn16114 | L-tyrosine:pyruvate aminotransferase | Pyruvate + L-Tyrosine <=> L-Alanine + p-hydroxyphenylpyruvate | EC 2.6.1.58; dG'0 0.1 +/- 0.5 kcal/mol (eQuilibrator)
1466. rxn16119 | R09259 | 3,5,7,9,11,13,15-Heptaoxo-hexadecanoyl-[acp] <=> H+ + 7,9,12-Octaketide intermediate 1
1467. rxn16120 | R09260 | 3,5,7,9,11,13,15,17,19-Nonaoxo-eicosanoyl-[acp] <=> H+ + 7,9,12-Decaketide intermediate 1
1468. rxn16121 | R09261 | 3,5,7,9,11,13,15,17,19-Nonaoxo-henicosanoyl-[acp] <=> H+ + 7,9,12-Decaketide intermediate 4
1469. rxn16122 | R09262 | NADPH + 2 H+ + 7,9,12-Octaketide intermediate 1 <=> NADP + 7,9,12-Octaketide intermediate 2 | EC 1.1.1.-
1470. rxn16123 | R09263 | NADPH + 2 H+ + 7,9,12-Decaketide intermediate 1 <=> NADP + 7,9,12-Decaketide intermediate 2 | EC 1.1.1.-
1471. rxn16124 | R09264 | NADPH + 2 H+ + 7,9,12-Decaketide intermediate 4 <=> NADP + 7,9,12-Decaketide intermediate 5 | EC 1.1.1.-
1472. rxn16125 | R09265 | 7,9,12-Octaketide intermediate 2 <=> 2 H2O + 7,9,12-Octaketide intermediate 3 | EC 4.2.1.-
1473. rxn16126 | R09266 | 7,9,12-Decaketide intermediate 2 <=> 2 H2O + 7,9,12-Decaketide intermediate 3 | EC 4.2.1.-
1474. rxn16127 | R09267 | 7,9,12-Decaketide intermediate 5 <=> 2 H2O + 7,9,12-Decaketide intermediate 6 | EC 4.2.1.-
1475. rxn16128 | R09268 | 3,5,7,9,11,13,15,17,19-Nonaoxo-eicosanoyl-[acp] <=> H2O + 7,12-Decaketide intermediate 1 | EC 4.2.1.-
1476. rxn16129 | R09269 | 3,5,7,9,11,13,15,17,19-Nonaoxo-eicosanoyl-[acp] <=> 2 H2O + 9,14-Decaketide intermediate 1 | EC 4.2.1.-
1477. rxn16154 | R09305 | 7,9,12-Octaketide intermediate 3 <=> H2O + Octaketide bicyclic intermediate | EC 4.-.-.-
1478. rxn16155 | R09306 | NADPH + H+ + Octaketide bicyclic intermediate <=> NADP + (S)-Chiral alcohol | EC 1.1.1.-
1479. rxn16158 | R09309 | NADPH + H+ + Octaketide bicyclic intermediate <=> NADP + (R)-Chiral alcohol | EC 1.1.1.-
1480. rxn16159 | R09310 | (R)-Chiral alcohol <=> (R)-Hemiketal
1481. rxn16160 | R09311 | (R)-Hemiketal <=> H2O + (R)-DNPA
1482. rxn16161 | R09312 | NADH + H+ + Dihydrokalafungin <=> NAD + Dihydrokalafungin dihydroquinone form
1483. rxn16162 | dihydrokalafungin-dihydroquinone,FMNH2:oxygen oxidoreductase (hydroxylating) | O2 + FMNH2 + Dihydrokalafungin dihydroquinone form => H2O + FMN + DHK-OH | EC 1.14.14.-
1484. rxn16163 | R09314 | O2 + FMNH2 + 5-Deoxodihydrokalafungin => H2O + FMN + 2 H+ + Dihydrokalafungin | EC 1.14.14.-
1485. rxn16166 | R09325 | 7,9,12-Decaketide intermediate 3 <=> 12-Deoxynogalonic acid
1486. rxn16167 | R09326 | 7,9,12-Decaketide intermediate 6 <=> 12-Deoxyaklanonic acid
1487. rxn16168 | 12-deoxynogalonic acid:oxygen 12-oxidoreductase | O2 + H+ + 12-Deoxynogalonic acid => H2O + Nogalonic acid | EC 1.13.12.22
1488. rxn16169 | R09328 | NAME <=> Nogalaviketone | EC 5.5.1.26
1489. rxn16170 | nogalavinone:NADP+ 7-oxidoreductase | NADPH + H+ + Nogalaviketone <=> NADP + Nogalavinone | EC 1.1.1.-; dG'0 -2.2 +/- 0.4 kcal/mol (eQuilibrator)
1490. rxn16171 | R09330 | Nogalavinone => 1-OH-Nogalamycinone
1491. rxn16172 | dTDP-L-rhodosamine:aklavinone L-rhodosaminyltransferase | Aklavinone + dTDP-L-rhodosamine <=> H+ + dTDP + Aclacinomycin T | EC 2.4.1.-, 2.4.1.326; dG'0 -4.8 +/- 0.7 kcal/mol (eQuilibrator)
1492. rxn16173 | dTDP-L-2-deoxyfucose:aclacinomycin-T L-2-deoxyfucosyltransferase | Aclacinomycin T + dTDP-L-2-deoxyfucose <=> H+ + dTDP + Aclacinomycin S | EC 2.4.1.-, 2.4.1.327; dG'0 -4.0 +/- 0.7 kcal/mol (eQuilibrator)
1493. rxn16176 | aclacinomycin A:oxygen oxidoreductase | O2 + Aclacinomycin A => H2O2 + Aclacinomycin Y | EC 1.3.3.-, 1.3.3.14
1494. rxn16179 | R09338 | O2 + 2 GSH + H+ + 15-Demethoxy-epsilon-rhodomycin => H2O + CO2 + Oxidized glutathione + beta-Rhodomycin
1495. rxn16181 | R09340 | 7,9,12-Decaketide intermediate 3 <=> UWM6
1496. rxn16182 | R09341 | UWM6 <=> 4 H+ + Rabelomycin
1497. rxn16183 | R09342 | UWM6 <=> H2O + 2,3-Dehydro-UWM6
1498. rxn16184 | R09343 | 2,3-Dehydro-UWM6 => 4 H+ + Dehydrorabelomycin
1499. rxn16185 | R09344 | L-Isoleucine + 2,3-Dehydro-UWM6 => H2O + CO2 + Jadomycin A
1500. rxn16186 | dTDP-D-olivose:UWM6 9-C-beta-D-olivosyltransferase | dTDP-D-olivose + UWM6 => H+ + dTDP + C1'-C9-Glycosylated UWM6 | EC 2.4.1.-
1501. rxn16189 | R09348 | 8-D-Olivosyl-landomycin => Landomycin D
1502. rxn16190 | R09349 | Landomycin D => Landomycin E
1503. rxn16191 | R09350 | 7,12-Decaketide intermediate 1 <=> Decaketide tricyclic intermediate
1504. rxn16192 | dTDP-D-olivose:premithramycin-A3 D-olivosyltransferase | dTDP-D-olivose + Premithramycin A3 => H+ + dTDP + 3A-Deolivosylpremithramycin B | EC 2.4.1.-; dG'0 -21.0 +/- 0.7 kcal/mol (eQuilibrator)
1505. rxn16193 | dTDP-D-olivose:3A-deolivosylpremithramycin-B D-olivosyltransferase | dTDP-D-olivose + 3A-Deolivosylpremithramycin B <=> H+ + dTDP + Premithramycin B | EC 2.4.1.-; dG'0 -4.0 +/- 0.7 kcal/mol (eQuilibrator)
1506. rxn16194 | premithramycin-B,NADPH:oxygen oxidoreductase | NADPH + O2 + 2 H+ + Premithramycin B => NADP + CO2 + Mithramycin DK | EC 1.14.13.-
1507. rxn16196 | R09355 | 9,14-Decaketide intermediate 1 <=> H+ + Tetracenomycin F2 + ACP
1508. rxn16197 | R09356 | 8-Demethyltetracenomycin C => Elloramycin A
1509. rxn16198 | R09357 | Landomycin H => 8-D-Olivosyl-landomycin
1510. rxn16199 | (2R)-2-Hydroxy-2-methylbutanenitrile butan-2-one-lyase (cyanide forming) | HCN + MEK => (2R)-2-Hydroxy-2-methylbutanenitrile | EC 4.1.2.46
1511. rxn16229 | R09392 | (4R)-7-Hydroxy-4-isopropenyl-7-methyl-2-oxo-oxepanone => H+ + (3R)-3-Isopropenyl-6-oxoheptanoate | EC 1.14.13.105
1512. rxn16230 | limonene,NADPH:oxygen oxidoreductase | NADPH + O2 + H+ + (+)-Limonene => H2O + NADP + Limonene oxide | EC 1.14.13.107
1513. rxn16239 | codeine,2-oxoglutarate:oxygen oxidoreductase (3-O-demethylating) | O2 + 2-Oxoglutarate + Codeine => CO2 + Succinate + Formaldehyde + Morphine | EC 1.14.11.32
1514. rxn16287 | R09449 | NADPH + 2 H+ + trans-2-Enoyl-CoA <=> NADP + Long-chain acyl-CoA | EC 1.3.1.-
1515. rxn16288 | long-chain fatty-acyl-CoA hydrolase | H2O + Long-chain acyl-CoA <=> CoA + 2 H+ + Higher fatty acid | EC 3.1.2.2
1516. rxn16309 | R09467 | RH <=> Secondary alcohol
1517. rxn16310 | R09468 | Secondary alcohol <=> 2 H+ + Ketone
1518. rxn16311 | R09469 | Ketone <=> Diketone
1519. rxn16318 | (S)-2,3-epoxysqualene mutase (cyclizing, taraxerol-forming) | Squalene 2,3-oxide => Taraxerol | EC 5.4.99.35
1520. rxn16329 | germacradienol geosmin-lyase (acetone forming) | Acetone + Geosmin => H2O + Germacradienol | EC 4.1.99.16
1521. rxn16390 | germacra-1(10),4,11(13)-trien-12-ol:NADP+ oxidoreductase | H2O + 2 NADP + Germacra-1(10),4,11(13)-trien-12-ol <=> 2 NADPH + 3 H+ + Germacrene A acid | EC 1.1.1.314; dG'0 -1.7 +/- 0.6 kcal/mol (eQuilibrator)
1522. rxn16391 | (+)-germacrene-A,NADPH:oxygen oxidoreductase (12-hydroxylating) | NADPH + O2 + H+ + (+)-Germacrene A => H2O + NADP + Germacra-1(10),4,11(13)-trien-12-ol | EC 1.14.13.123
1523. rxn16424 | N-hydroxy-L-phenylalanine,NADPH:oxygen oxidoreductase (N-hydroxylating) | NADPH + O2 + H+ + N-Hydroxy-L-phenylalanine => H2O + NADP + N,N-Dihydroxy-L-phenylalanine | EC 1.14.13.124
1524. rxn16425 | R09581 | H+ + N,N-Dihydroxy-L-phenylalanine => H2O + CO2 + (E)-Phenylacetaldoxime | EC 1.14.13.124
1525. rxn16496 | 15-cis-phytoene:plastoquinone oxidoreductase | 15-cis-Phytoene + Plastoquinone <=> Plastoquinol + 15,9'-dicis-Phytofluene | EC 1.3.5.5